DNA polymerase zeta
KEGG ortholog K02350
Symbol: REV3L, POLZ
EC: 2.7.7.7

Pathways
  Platinum drug resistance (map01524)
  Fanconi anemia pathway (map03460)

Functional classification
  KEGG Orthology (KO) > Brite Hierarchies > Protein families: genetic information processing > DNA repair and recombination proteins
  Enzymes > 2. Transferases > 2.7  Transferring phosphorus-containing groups > 2.7.7  Nucleotidyltransferases > 2.7.7.7  DNA-directed DNA polymerase
  DNA repair and recombination proteins > Eukaryotic type > TLS (translesion DNA synthesis) factors > B-family DNA polymerases
  DNA polymerases [br01612.html] > DNA polymerases in prokaryotes, eukaryotes and viruses

Genes in model organisms
  Homo sapiens (human): REV3L
  Mus musculus (house mouse): Rev3l
  Drosophila melanogaster (fruit fly): PolZ1
  Caenorhabditis elegans (nematode): rev-3
  Saccharomyces cerevisiae (budding yeast): REV3
  Arabidopsis thaliana (thale cress): REV3
  Rattus norvegicus (rat): Rev3l
  Danio rerio (zebrafish): rev3l
  Schizosaccharomyces pombe (fission yeast): rev3
  Oryza sativa japonica (Japanese rice): 4344230

Cross-references
  COG: COG0417
  GO: 0003894

References
  Ho TV and Scharer OD. Translesion DNA synthesis polymerases in DNA interstrand crosslink repair. Environ Mol Mutagen 51:552-66 (2010) doi:10.1002/em.20573
  Gibbs PE et al. A human homolog of the Saccharomyces cerevisiae REV3 gene, which encodes the catalytic subunit of DNA polymerase zeta. Proc Natl Acad Sci U S A 95:6876-80 (1998) PMID:9618506
  Haracska L et al. Roles of yeast DNA polymerases delta and zeta and of Rev1 in the bypass of abasic sites. Genes Dev 15:945-54 (2001) doi:10.1101/gad.882301
